Text mining of the figure suggests these Mus musculus genes: Stat1, Myd88, Irf7

Caption: Both the in vitro and clinical studies indicated IP-10 is associated with mixed viral/bacterial infection in pediatric community-acquired pneumonia. In vitro, miR-200a-3p was synergistically induced following mixed IAV/SP infection of human MDMs and found to indirectly regulate CXCL10 (IP-10) expression by targeting the suppressor of cytokine signaling-6 gene (SOCS6), a well-known repressor of the JAK-STAT signaling pathway. In vivo, IP-10 was significantly elevated in the serum samples of pediatric patients with mixed viral/bacterial severe pneumonia compared to patients with single detection (P = 0.03) and non-severe pneumonia (P < 0.01).
Paper: Viral and bacterial co-infection in severe pneumonia triggers innate immune responses and specifically enhances IP-10: a translational study. Jonathan Hoffmann, et al. Sci Rep. 2016;6:38532. PMC5138590, F4
Pathway figure: Viral and bacterial co-infection in severe pneumonia triggers innate immune responses and specifically enhances IP-10: a translational study
